Klf17 (MGI:MGI:2181068)
Organism: Mus musculus
Type: Gene Ontology causal activity model

Annotated activities:
- Klf17 acts causally upstream of or within gamete generation [PMID 12351194]